N-acyl-15-methylhexadecasphing-4-enine (cpd40264) in ModelSEED biochemistry

formula C18H34NO3R, charge 0; SMILES *C(=O)N[C@@H](CO)[C@H](O)/C=C/CCCCCCCCCC(C)C

ChEBI 70846

Formed in:
- O2 + 2 H+ + Donor-H2 + N-acyl-15-methylhexadecasphinganine <=> 2 H2O + Sulfur-Acceptors + N-acyl-15-methylhexadecasphing-4-enine (rxn50299)
- C26-CoA + 15-methylhexadecasphing-4-enine <=> CoA + H+ + N-acyl-15-methylhexadecasphing-4-enine (rxn50306)
- H2O + N-acyl-15-methylhexadecasphing-4-enine-1-phosphocholine <=> H+ + Phosphocholine + N-acyl-15-methylhexadecasphing-4-enine (rxn50308)
- H2O + N-acyl-1-beta-D-glucosyl-15-methylhexadecasphing-4-enine <=> D-Glucose + N-acyl-15-methylhexadecasphing-4-enine (rxn50312)
- H2O + N-acyl-15-methylhexadecasphing-4-enine-1-phosphate <=> Phosphate + N-acyl-15-methylhexadecasphing-4-enine (rxn50323)
Consumed in:
- a 1,2-diacyl-sn-glycero-3-phosphocholine + N-acyl-15-methylhexadecasphing-4-enine <=> a 1,2-diacyl-sn-glycerol + N-acyl-15-methylhexadecasphing-4-enine-1-phosphocholine (rxn50289)
- UDP-glucose + N-acyl-15-methylhexadecasphing-4-enine <=> UDP + H+ + N-acyl-1-beta-D-glucosyl-15-methylhexadecasphing-4-enine (rxn50290)
- H2O + H+ + N-acyl-15-methylhexadecasphing-4-enine <=> Carboxylic acid + 15-methylhexadecasphing-4-enine (rxn50301)
- ATP + N-acyl-15-methylhexadecasphing-4-enine <=> ADP + H+ + N-acyl-15-methylhexadecasphing-4-enine-1-phosphate (rxn50311)